Possible Homo sapiens genes, matched automatically to the figure's text: ARNT, AHR, CYP1A1, CYP1A2, CYP1B1, AHRR

Caption: The aryl hydrocarbon receptor signaling pathway is depicted with 3,3′-diindolylmethane as a model agonist. Upon binding to a ligand, aryl hydrocarbon receptor (AHR) sheds its cytosolic chaperones and translocates to the nucleus to heterodimerize with aryl hydrocarbon receptor nuclear translocator (ARNT). This complex binds to the xenobiotic response element (XRE) within the genome and drives transcription of cytochrome P450 detoxifying enzymes. Proposed avenues of cross-talk with inflammatory bowel disease pathology are listed. IBD : Inflammatory bowel disease.
Paper: Intestinal inflammation and the diet: Is food friend or foe?. Bryant W Megna, et al. World J Gastrointest Surg. 2016 Feb 27;8(2):115-123. PMC4770165, F1
Pathway figure: Aryl hydrocarbon receptor signaling pathway is depicted with 3,3′-diindolylmethane as a model agonist
